Intracellular source/sink in Cricetulus griseus
Subsystem of iCHOv1_DG44, a genome-scale metabolic model of Cricetulus griseus. It holds 5 reactions.
The model file names no subsystems; reactions are grouped by the subsystem or pathway that their identifiers have in BiGG, VMH, KEGG or MetaCyc, so a group may be only a fragment of its pathway.

Boundary reactions, endoplasmic reticulum, both ways: Asn X Ser FSLASH Thr l; Glycophosphatidylinositol (GPI)-anchored protein precursor.
Boundary reactions, golgi apparatus, both ways: Ser FSLASH Thr g.
Boundary reactions, cytosol, both ways: Tyr-194 of apo-glycogenin protein (primer for glycogen synthesis).
Boundary reactions, golgi apparatus, leaves the system: Igg.